Pathway figure: Dissecting the role of the Tir:Nck and Tir:IRTKS/IRSp53 signalling pathways in vivo
Paper: Dissecting the role of the Tir:Nck and Tir:IRTKS/IRSp53 signalling pathways in vivo. Valérie F Crepin, et al. Mol Microbiol. 2010 Jan;75(2):308-323. PMC2814079, F1

Caption: A. A diagram illustrating the Tir Y454/451 and Y474/471 actin polymerization pathways used by EPEC E2348/69 and C. rodentium. The polyproline region (PPR) of Tir EPEC is reported () to recruit a number of protein tyrosine kinases that phosphorylate Y474 on adjacent Tir molecules and to maturate an Nck binding site, leading to activation of N-WASP and strong actin polymerization. Tir EPEC/CR can trigger inefficient actin polymerization via the NPY454/1-IRTKS/IRSp53 pathway. B. Schematic representation of the tirCR chromosomal mutagenesis strategy. The genetic organization of the map-tir-cesT locus in wild-type C. rodentium is shown in (i). Recombinant pGEMT plasmids, containing tirCR mutations were used as PCR templates and the amplified fragments, together with the lambda red recombinase, were used to introduce the mutations in tandem with an aphT kanamycin-resistance cassette into the endogenous tirCR locus. Distinct constructs were used to introduce 5′-specific mock (TirN-ctrl), TirP5A and Tir1−33stop mutations (ii) or 3′-specific mock (TirC-ctrl), TirY451A, TirY471A and TirY451A/Y471A mutations (iii).
